Sh3kbp1 (MGI:MGI:1889583)
Organism: Mus musculus
Type: Gene Ontology causal activity model

Annotated activities:
- Sh3kbp1 has protein binding; input Shkbp1 [PMID 11152963]
- Sh3kbp1 has protein binding; input Grb2 [PMID 11152963]
- Sh3kbp1 has protein binding; input Cbl [PMID 11152963]
Other statements:
- Sh3kbp1 (located in cell-cell junction) [PMID 23793062]